MNXR95728: Alcohol dehydrogenase (butanol)

Reaction: butanal + NADH + H(+) = butan-1-ol + NAD(+)
Mass and charge balanced.
Compounds:
- butanal (MNXM1017; chebi:15743), C4H8O, charge 0, SMILES CCCC=O
- NADH (MNXM10; chebi:57945), C21H27N7O14P2, charge -2, SMILES NC(=O)C1=CN([C@@H]2O[C@H](COP(=O)([O-])OP(=O)([O-])OC[C@H]3O[C@@H](N4C=NC5=C4N=CN=C5N)[C@H](O)[C@@H]3O)[C@@H](O)[C@H]2O)C=CC1
- H(+) (MNXM1; mnx:PROTON), H, charge 1, SMILES [H+]
- butan-1-ol (MNXM3230; chebi:28885), C4H10O, charge 0, SMILES CCCCO
- NAD(+) (MNXM8; chebi:57540), C21H26N7O14P2, charge -1, SMILES NC(=O)C1=CC=C[N+]([C@@H]2O[C@H](COP(=O)([O-])OP(=O)([O-])OC[C@H]3O[C@@H](N4C=NC5=C4N=CN=C5N)[C@H](O)[C@@H]3O)[C@@H](O)[C@H]2O)=C1
EC numbers: 1.1.1; 1.1.1.-; 1.1.1.1 (alcohol dehydrogenase); 1.1.1.2 (alcohol dehydrogenase (NADP(+))); 1.1.1.21 (aldose reductase)

The same reaction in each source database:
- BiGG ALCD4 (Alcohol dehydrogenase (butanol)): Butanal C4H8O + H+ + Nicotinamide adenine dinucleotide - reduced = Nicotinamide adenine dinucleotide + Butanol
- BiGG BTS (Butanol synthase): Nicotinamide adenine dinucleotide + 1-Butanol = Butanal C4H8O + H+ + Nicotinamide adenine dinucleotide - reduced
- KEGG R03544: Butanal + NADH + H+ <=> 1-Butanol + NAD+
- MetaCyc RXN-161: butan-1-ol + NAD+ <=> 1-butanal + NADH + H+
- Rhea 33199: butan-1-ol + NAD(+) = butanal + NADH + H(+)
- SABIO-RK 3328: NADH + H+ + Butanal = NAD+ + 1-Butanol
- ModelSEED rxn02527 (R03544): NADH + H+ + Butanal = NAD + n-Butanol
- VMH ALCD4: Nicotinamide adenine dinucleotide + butanol => h + Nicotinamide adenine dinucleotide - reduced + Butanal
